Relations of Homo sapiens TPST2 in HumanCyc, through Pathway Commons
The pairs below are inferred automatically from reactions and complexes. Any citations are for those, not for the pair itself.

TPST2 catalyses a step that follows the step catalysed by ACP1; CDC14A; CDC14B; CDC14C; CDC25A; CDC25B; CDC25C; CDKN3; DNAJC6; DUSP1; DUSP10; DUSP12; DUSP13A; DUSP13B; DUSP14; DUSP15; DUSP16; DUSP18; DUSP19; DUSP2; DUSP21; DUSP22; DUSP23; DUSP26; DUSP28.
TPST2 catalyses a step that follows the step catalysed by DUSP29; DUSP3; DUSP4; DUSP5; DUSP6; DUSP7; DUSP8; DUSP9; EPM2A; EYA1; EYA2; EYA3; EYA4; MTM1; MTMR3; MTMR4; PAPSS1 [PMID 9668121]; PAPSS2 [PMID 9668121]; PPFIA3; PTEN [PMID 9187108, 9256433]; PTP4A1; PTP4A2; PTP4A3; PTPMT1; PTPN1.
TPST2 catalyses a step that follows the step catalysed by PTPN11; PTPN12; PTPN13; PTPN14; PTPN18; PTPN2; PTPN20; PTPN21; PTPN22; PTPN23; PTPN3; PTPN4; PTPN5; PTPN6; PTPN7; PTPN9; PTPRA; PTPRB; PTPRC; PTPRD; PTPRE; PTPRF; PTPRG; PTPRH; PTPRJ.
TPST2 catalyses a step that follows the step catalysed by PTPRK; PTPRM; PTPRN2; PTPRO; PTPRQ; PTPRR; PTPRS; PTPRT; PTPRU; PTPRZ1; SSH1; SSH2; SSH3; TPTE; TPTE2.
TPST2 catalyses a step that precedes the step catalysed by BPNT1 [PMID 10224133]; BPNT2 [PMID 1554716, 1898735, 1899619, 1908096, 3121635, 3862121 and 17 more].
TPST2 controls consumption of 3'-phosphonato-5'-adenylyl sulfate(4-) [PMID 1554716, 1898735, 1899619, 1908096, 3121635, 3862121 and 15 more].
TPST2 controls production of adenosine 3',5'-bismonophosphate(4-) [PMID 1554716, 1898735, 1899619, 1908096, 3121635, 3862121 and 15 more].